Decitabine (part 4 of 6)
Homo sapiens, Comparative Toxicogenomics Database, MeSH D000077209

- Decitabine affects the reaction [hydroquinone affects the expression of HOTAIRM1 mRNA] (PMID 31899212)
- Decitabine affects the reaction [hydroquinone affects the methylation of HOTAIRM1 promoter] (PMID 31899212)
- [Decitabine co-treated with trichostatin A] results in increased expression of HOXA5 mRNA (PMID 17891453)
- [Decitabine co-treated with trichostatin A] results in increased expression of HOXB4 mRNA (PMID 17185465)
- [Decitabine co-treated with trichostatin A] results in increased expression of HOXB4 protein (PMID 17185465)
- Decitabine inhibits the reaction [Smoke results in decreased expression of HRH4 mRNA] (PMID 21095227)
- [trichostatin A co-treated with Decitabine] results in decreased expression of HSP90AA1 protein (PMID 19294695)
- HSPA9 protein results in increased susceptibility to Decitabine (PMID 17389721)
- [Decitabine co-treated with Vorinostat] affects the expression of HSPB1 mRNA (PMID 17330099)
- Arsenic inhibits the reaction [Decitabine results in increased expression of HTRA1 mRNA] (PMID 36861143)
- [Decitabine co-treated with Vorinostat] affects the expression of ID2 mRNA (PMID 17330099)
- Decitabine promotes the reaction [NFKB1 protein binds to IER3 promoter] (PMID 19117987)
- Decitabine promotes the reaction [RELA protein binds to IER3 promoter] (PMID 19117987)
- TNF protein promotes the reaction [Decitabine promotes the reaction [NFKB1 protein binds to IER3 promoter]] (PMID 19117987)
- TNF protein promotes the reaction [Decitabine promotes the reaction [RELA protein binds to IER3 promoter]] (PMID 19117987)
- TNF protein promotes the reaction [Decitabine results in increased expression of IER3 mRNA] (PMID 19117987)
- Decitabine inhibits the reaction [Smoke results in decreased expression of IFI27 mRNA] (PMID 21095227)
- [Decitabine co-treated with Vorinostat] affects the expression of IFI30 mRNA (PMID 17330099)
- 2-(2-amino-3-methoxyphenyl)-4H-1-benzopyran-4-one promotes the reaction [IFNG protein promotes the reaction [Decitabine results in increased expression of PLA2G2A protein]] (PMID 18953428)
- caffeic acid phenethyl ester inhibits the reaction [IFNG protein promotes the reaction [Decitabine results in increased expression of PLA2G2A protein]] (PMID 18953428)
- Colforsin inhibits the reaction [IFNG protein promotes the reaction [Decitabine results in increased expression of PLA2G2A protein]] (PMID 18953428)
- [Decitabine co-treated with IFNG protein] results in increased expression of PLA2G5 mRNA (PMID 18953428)
- IFNG protein promotes the reaction [Decitabine results in increased expression of PLA2G2A protein] (PMID 18953428)
- Plicamycin inhibits the reaction [IFNG protein promotes the reaction [Decitabine results in increased expression of PLA2G2A protein]] (PMID 18953428)
- Tetradecanoylphorbol Acetate inhibits the reaction [IFNG protein promotes the reaction [Decitabine results in increased expression of PLA2G2A protein]] (PMID 18953428)
- Decitabine inhibits the reaction [tobacco tar results in decreased expression of IGF2 mRNA] (PMID 19559774)
- Decitabine inhibits the reaction [Smoke results in decreased expression of IGFBP2 mRNA] (PMID 21095227)
- Decitabine inhibits the reaction [monomethylarsonous acid results in decreased expression of IGFBP5 mRNA] (PMID 16507463)
- Decitabine inhibits the reaction [Smoke results in decreased expression of IGFBP7 mRNA] (PMID 21095227)
- trichostatin A promotes the reaction [Decitabine results in increased expression of IKZF3 mRNA] (PMID 18206652)
- Decitabine inhibits the reaction [sodium arsenite results in decreased expression of IL10 protein] (PMID 32905139)
- Decitabine inhibits the reaction [Smoke results in decreased expression of IL1R2 mRNA] (PMID 21095227)
- IL6 protein inhibits the reaction [Decitabine results in increased expression of MIR122 mRNA] (PMID 17621267)
- IL6 protein inhibits the reaction [Decitabine results in increased expression of MIR145 mRNA] (PMID 17621267)
- IL6 protein inhibits the reaction [Decitabine results in increased expression of MIR182 mRNA] (PMID 17621267)
- IL6 protein inhibits the reaction [Decitabine results in increased expression of MIR198 mRNA] (PMID 17621267)
- IL6 protein inhibits the reaction [Decitabine results in increased expression of MIR370 mRNA] (PMID 17621267)
- IL6 protein inhibits the reaction [Decitabine results in increased expression of MIR99A mRNA] (PMID 17621267)
- [Decitabine affects the methylation of IL7R promoter] which affects the expression of IL7R mRNA (PMID 17442928, 17442928)
- Decitabine inhibits the reaction [Aflatoxin B1 results in decreased expression of INTS1 mRNA] (PMID 28458013)
- TNF protein promotes the reaction [Decitabine results in increased expression of IRF7 protein] (PMID 19117987)
- [Decitabine affects the methylation of IRF8 promoter] which affects the expression of IRF8 protein (PMID 18922617, 18922617)
- trichostatin A affects the reaction [[Decitabine affects the methylation of IRF8 promoter] which affects the expression of IRF8 protein] (PMID 18922617, 18922617)
- [Decitabine affects the methylation of IRX1 gene] which affects the expression of IRX1 mRNA (PMID 18559491, 18559491)
- Decitabine promotes the reaction [Phenylbutyrates results in increased expression of ITGAM protein] (PMID 15946563)
- Decitabine promotes the reaction [trichostatin A results in increased expression of ITGAM mRNA] (PMID 18718068)
- [Arsenic Trioxide co-treated with Decitabine] results in decreased expression of JAK3 mRNA (PMID 24762999)
- Decitabine inhibits the reaction [nickel monoxide results in increased expression of and results in increased phosphorylation of JUN protein] (PMID 36066426)
- TNF protein promotes the reaction [Decitabine results in increased expression of JUN protein] (PMID 19117987)
- Decitabine inhibits the reaction [Aflatoxin B1 results in decreased expression of JUNB mRNA] (PMID 28458013)
- [Decitabine co-treated with Depsipeptides] results in increased expression of JUND mRNA (PMID 17064661)
- Decitabine promotes the reaction [KAT2B protein binds to TP53 protein] (PMID 17977830)
- Decitabine inhibits the reaction [Smoke results in decreased expression of KCNJ16 mRNA] (PMID 21095227)
- Decitabine inhibits the reaction [Smoke results in decreased expression of KCNK1 mRNA] (PMID 21095227)
- Decitabine inhibits the reaction [Smoke results in decreased expression of KCNMB1 mRNA] (PMID 21095227)
- [Decitabine affects the methylation of KEAP1 promoter] which affects the expression of KEAP1 mRNA (PMID 18555005, 18555005)
- Decitabine inhibits the reaction [sodium arsenite results in decreased expression of KEAP1 protein] (PMID 26409248)
- Decitabine inhibits the reaction [sodium arsenite results in increased methylation of KEAP1 promoter] (PMID 26409248)
- [Decitabine co-treated with trichostatin A] results in increased expression of KLF5 mRNA (PMID 20678512)
- [trichostatin A co-treated with Decitabine] results in increased expression of KLK3 mRNA (PMID 18092350)
- Decitabine inhibits the reaction [arsenite results in increased expression of KRAS protein] (PMID 24704393)
- Decitabine inhibits the reaction [Smoke results in decreased expression of KRT6A mRNA] (PMID 21095227)
- [trichostatin A co-treated with Decitabine] results in decreased expression of KRT8 protein (PMID 19294695)
- Decitabine inhibits the reaction [Smoke results in decreased expression of L1CAM mRNA] (PMID 21095227)
- Decitabine inhibits the reaction [Smoke results in decreased expression of LAD1 mRNA] (PMID 21095227)
- Decitabine inhibits the reaction [Smoke results in decreased expression of LAMA1 mRNA] (PMID 21095227)
- [Decitabine co-treated with trichostatin A] results in increased expression of LAMP3 mRNA (PMID 20678512)
- Estradiol inhibits the reaction [[Decitabine co-treated with trichostatin A] results in increased expression of LAMP3 mRNA] (PMID 20678512)
- Estradiol inhibits the reaction [Decitabine results in increased expression of LAMP3 mRNA] (PMID 20678512)
- [Decitabine affects the methylation of LATS1 promoter] which affects the expression of LATS1 mRNA (PMID 17049657, 17049657)
- [Decitabine affects the methylation of LATS2 promoter] which affects the expression of LATS2 mRNA (PMID 17049657, 17049657)
- [Decitabine results in increased expression of LEP mRNA] which results in increased expression of MMP13 mRNA (PMID 17502362)
- trichostatin A promotes the reaction [Decitabine results in increased expression of LEP mRNA] (PMID 17502362)
- [Decitabine co-treated with trichostatin A] results in decreased expression of LETM1 mRNA (PMID 17891453)
- TP53 protein affects the reaction [Decitabine results in decreased expression of LMNB1 mRNA] (PMID 19363521)
- trichostatin A promotes the reaction [Decitabine results in increased expression of LOXL2 mRNA] (PMID 19330836)
- [Decitabine co-treated with Vorinostat] affects the expression of LPAR1 mRNA (PMID 17330099)
- [Decitabine affects the methylation of LRRC3B promoter] which affects the expression of LRRC3B mRNA (PMID 18815942, 18815942)
- [[Decitabine co-treated with trichostatin A] affects the methylation of LRRC3B promoter] which affects the expression of LRRC3B mRNA (PMID 18757430, 18757430)
- [Decitabine results in decreased methylation of LRRC3B promoter] which results in increased expression of LRRC3B mRNA (PMID 18377727, 18377727)
- [Decitabine results in decreased methylation of LYZ gene] which results in increased expression of LYZ mRNA (PMID 17000900, 17000900)
- TP53 protein affects the reaction [Decitabine results in decreased expression of LZTFL1 mRNA] (PMID 19363521)
- belinostat promotes the reaction [Decitabine results in increased expression of MAGEA1 protein] (PMID 19259094)
- Hydroxyurea inhibits the reaction [Decitabine results in decreased methylation of MAGEA1 gene] (PMID 17686055)
- 4-phenylbutyric acid affects the reaction [Decitabine affects the expression of MAGEA9 mRNA] (PMID 17290406)
- 4-phenylbutyric acid affects the reaction [Decitabine affects the expression of MAGEA9 protein] (PMID 17290406)
- apicidin affects the reaction [Decitabine affects the expression of MAGEA9 mRNA] (PMID 17290406)
- apicidin affects the reaction [Decitabine affects the expression of MAGEA9 protein] (PMID 17290406)
- entinostat affects the reaction [Decitabine affects the expression of MAGEA9 mRNA] (PMID 17290406)
- entinostat affects the reaction [Decitabine affects the expression of MAGEA9 protein] (PMID 17290406)
- Decitabine inhibits the reaction [Rotenone results in increased lipidation of and results in increased cleavage of MAP1LC3B protein] (PMID 30673822)
- Decitabine inhibits the reaction [sodium arsenite results in increased expression of MAP1LC3B protein] (PMID 19577553)
- [Decitabine co-treated with Depsipeptides] results in increased expression of MAP3K3 mRNA (PMID 17064661)
- Decitabine inhibits the reaction [nickel monoxide results in increased expression of and results in increased phosphorylation of MAPK8 protein] (PMID 36066426)
- [Decitabine affects the methylation of MAPRE3 gene] which affects the expression of MAPRE3 mRNA (PMID 18559491, 18559491)
- [Decitabine co-treated with trichostatin A] results in decreased expression of MBD5 mRNA (PMID 17891453)
- [Decitabine co-treated with trichostatin A] results in decreased expression of MECP2 mRNA (PMID 17891453)
- Decitabine inhibits the reaction [Cadmium Chloride results in decreased expression of MEG3 mRNA] (PMID 34520792)
- Decitabine inhibits the reaction [tobacco tar results in decreased expression of MEG3 mRNA] (PMID 19559774)
- TP53 protein affects the reaction [Decitabine results in decreased expression of MET mRNA] (PMID 19363521)
- Decitabine inhibits the reaction [[Docetaxel results in decreased susceptibility to Docetaxel] which results in increased expression of METTL14 mRNA] (PMID 38546343)
- [Decitabine co-treated with Butyric Acid] inhibits the reaction [Cadmium results in decreased expression of MGMT mRNA] (PMID 27186882)
- [Decitabine co-treated with trichostatin A] results in increased expression of MGMT mRNA (PMID 15657354)
- Caffeine inhibits the reaction [[Decitabine results in decreased methylation of MICB promoter] which results in increased expression of MICB protein] (PMID 18395517, 18395517)
- [Decitabine results in decreased methylation of MICB promoter] which results in increased expression of MICB mRNA (PMID 18395517, 18395517)
- Decitabine affects the reaction [PARP1 protein affects the expression of MIR126 mRNA] (PMID 32006662)
- [Decitabine co-treated with 3-aminobenzamide] inhibits the reaction [Asbestos, Crocidolite results in increased expression of MIR126 mRNA] (PMID 32006662)
- Decitabine inhibits the reaction [Asbestos, Crocidolite results in increased expression of MIR126 mRNA] (PMID 32006662)
- Decitabine promotes the reaction [trichostatin A results in increased expression of MIR135B mRNA] (PMID 27570640)
- Decitabine inhibits the reaction [nickel sulfide results in decreased expression of MIR152 mRNA] (PMID 23125218)
- Decitabine inhibits the reaction [nickel sulfide results in increased methylation of MIR152 gene] (PMID 23125218)
- Decitabine promotes the reaction [trichostatin A results in increased expression of MIR196B mRNA] (PMID 27570640)
- Decitabine affects the reaction [PARP1 protein affects the expression of MIR222 mRNA] (PMID 32006662)
- PARP1 protein affects the reaction [Decitabine affects the expression of MIR222 mRNA] (PMID 32006662)
- Decitabine inhibits the reaction [arsenite results in decreased expression of MIRLET7C mRNA] (PMID 24704393)
- belinostat promotes the reaction [Decitabine results in increased expression of MLH1 protein] (PMID 19259094)
- Decitabine affects the reaction [Estradiol results in decreased expression of MLH1 mRNA] (PMID 22082530)
- [Decitabine co-treated with trichostatin A] affects the methylation of MLH1 promoter (PMID 18069755)
- Decitabine inhibits the reaction [Oxygen deficiency results in decreased expression of MLH1 mRNA] (PMID 25043185)
- Decitabine inhibits the reaction [Oxygen deficiency results in increased methylation of MLH1 promoter] (PMID 25043185)
- [Decitabine co-treated with trichostatin A] results in increased expression of MMP13 mRNA (PMID 17891453)
- Decitabine inhibits the reaction [monomethylarsonous acid results in decreased expression of MMP2 mRNA] (PMID 16507463)
- Decitabine inhibits the reaction [sodium arsenite results in increased expression of MMP2 mRNA] (PMID 21167264)
- Decitabine inhibits the reaction [sodium arsenite results in increased expression of MMP2 protein] (PMID 21167264)
- Decitabine promotes the reaction [Arsenic results in decreased expression of MMP3 protein] (PMID 39617304)
- Decitabine inhibits the reaction [sodium arsenite results in increased expression of MMP9 mRNA] (PMID 21167264)
- Decitabine inhibits the reaction [sodium arsenite results in increased expression of MMP9 protein] (PMID 21167264)
- Decitabine promotes the reaction [hydroquinone results in increased expression of MPL mRNA] (PMID 22245671)
- [trichostatin A co-treated with Decitabine] promotes the reaction [hydroquinone results in increased expression of MPL mRNA] (PMID 22245671)
- [Decitabine co-treated with trichostatin A] results in increased expression of MPO mRNA (PMID 17185465)
- Decitabine inhibits the reaction [Cadmium Chloride results in decreased expression of MSH2 mRNA] (PMID 22112500)
- Decitabine inhibits the reaction [Cadmium Chloride results in decreased expression of MSH2 protein] (PMID 22112500)
- TP53 protein affects the reaction [Decitabine results in decreased expression of MSI1 mRNA] (PMID 19363521)
- Decitabine inhibits the reaction [Smoke results in decreased expression of MSR1 mRNA] (PMID 21095227)
- Zinc promotes the reaction [Decitabine results in increased expression of MT3 mRNA] (PMID 21170156)
- Decitabine inhibits the reaction [Smoke results in decreased expression of MTMR1 mRNA] (PMID 21095227)
- [Decitabine affects the methylation of MTSS1 promoter] which affects the expression of MTSS1 mRNA (PMID 16921485, 16921485)
- Decitabine inhibits the reaction [Smoke results in decreased expression of MTSS1 mRNA] (PMID 21095227)
- Decitabine inhibits the reaction [Smoke results in decreased expression of MUC1 mRNA] (PMID 21095227)
- Decitabine inhibits the reaction [Smoke results in decreased expression of MUC13 mRNA] (PMID 21095227)
- [Decitabine co-treated with trichostatin A] results in increased expression of MUC4 mRNA (PMID 19127263)
- [Decitabine co-treated with Vorinostat] affects the expression of MX1 mRNA (PMID 17330099)
- [Decitabine co-treated with trichostatin A] results in increased expression of MYC mRNA (PMID 17185465)
- [Decitabine co-treated with Vorinostat] results in decreased expression of MYC protein (PMID 17417771)
- Decitabine inhibits the reaction [Smoke results in decreased expression of MYEF2 mRNA] (PMID 21095227)
- Decitabine inhibits the reaction [tobacco tar results in decreased expression of MYEOV mRNA] (PMID 19559774)
- TP53 protein affects the reaction [Decitabine results in decreased expression of MYO18A mRNA] (PMID 19363521)
- Decitabine inhibits the reaction [Aflatoxin B1 results in decreased expression of NAV1 mRNA] (PMID 28458013)
- [Decitabine co-treated with trichostatin A] results in increased expression of NCK1 mRNA (PMID 20678512)
- Decitabine inhibits the reaction [tobacco tar results in decreased expression of NDN mRNA] (PMID 19559774)
- TP53 protein affects the reaction [Decitabine results in decreased expression of NEDD4L mRNA] (PMID 19363521)
- Decitabine inhibits the reaction [Smoke results in decreased expression of NEFH mRNA] (PMID 21095227)
- TP53 protein affects the reaction [Decitabine results in decreased expression of NEK2 mRNA] (PMID 19363521)
- [Decitabine affects the methylation of NELL1 promoter] which affects the expression of NELL1 mRNA (PMID 17452981, 17452981)
- Decitabine inhibits the reaction [sodium arsenite results in increased expression of NFE2L2 protein] (PMID 26409248)
- TP53 protein affects the reaction [Decitabine results in decreased expression of NFIX mRNA] (PMID 19363521)
- [Decitabine co-treated with Tretinoin] results in increased expression of NKX2-1 mRNA (PMID 19524134)
- Decitabine inhibits the reaction [Particulate Matter results in decreased expression of NLGN3 mRNA] (PMID 27624276)
- Decitabine inhibits the reaction [Particulate Matter results in decreased expression of NLGN3 protein] (PMID 27624276)
- Decitabine inhibits the reaction [Particulate Matter results in increased methylation of NLGN3 promoter] (PMID 27624276)
- [Decitabine affects the methylation of NMES1 promoter] which affects the expression of NMES1 protein (PMID 18636205, 18636205)
- Decitabine inhibits the reaction [Smoke results in decreased expression of NMNAT3 mRNA] (PMID 21095227)
- [Decitabine co-treated with trichostatin A] results in decreased expression of NOTCH1 mRNA (PMID 17185465)
- Decitabine inhibits the reaction [Arsenic results in increased expression of NOTCH1 protein] (PMID 39617304)
- Decitabine inhibits the reaction [Folic Acid results in increased expression of NOTCH1 protein] (PMID 39617304)
- Decitabine inhibits the reaction [Chenodeoxycholic Acid results in increased activity of NR1H4 protein] (PMID 30818834)
- TP53 protein affects the reaction [Decitabine results in decreased expression of NR2F1 mRNA] (PMID 19363521)
- [Decitabine co-treated with Depsipeptides] results in decreased expression of NRP1 mRNA (PMID 17064661)
- Decitabine inhibits the reaction [Smoke results in decreased expression of NRP1 mRNA] (PMID 21095227)
- TP53 protein affects the reaction [Decitabine results in decreased expression of NRTN mRNA] (PMID 19363521)
- Decitabine inhibits the reaction [Particulate Matter results in decreased expression of NRXN1 mRNA] (PMID 27624276)
- Decitabine inhibits the reaction [Particulate Matter results in decreased expression of NRXN1 protein] (PMID 27624276)
- Decitabine inhibits the reaction [Particulate Matter results in increased methylation of NRXN1 promoter] (PMID 27624276)
- TP53 protein affects the reaction [Decitabine results in decreased expression of NUMA1 mRNA] (PMID 19363521)
- TP53 protein affects the reaction [Decitabine results in decreased expression of NXPH4 mRNA] (PMID 19363521)
- Decitabine affects the reaction [Estradiol affects the expression of OGG1 mRNA] (PMID 22082530)
- Decitabine inhibits the reaction [Cadmium Chloride results in decreased expression of OGG1 mRNA] (PMID 22112500)
- Decitabine inhibits the reaction [Cadmium Chloride results in decreased expression of OGG1 protein] (PMID 22112500)
- TP53 protein affects the reaction [Decitabine results in decreased expression of OLA1 mRNA] (PMID 19363521)
- Decitabine inhibits the reaction [Smoke results in decreased expression of OLR1 mRNA] (PMID 21095227)
- Decitabine inhibits the reaction [Smoke results in decreased expression of OXTR mRNA] (PMID 21095227)
- TP53 protein affects the reaction [Decitabine results in decreased expression of PABPC3 mRNA] (PMID 19363521)
- [Decitabine co-treated with Busulfan] results in increased cleavage of PARP1 protein (PMID 19732952)
- [Decitabine co-treated with TNFSF10 protein] results in increased cleavage of PARP1 protein (PMID 18636160)
- Decitabine inhibits the reaction [Benzene results in decreased expression of PARP1 mRNA] (PMID 20230882)
- Decitabine inhibits the reaction [Benzene results in increased methylation of PARP1 promoter] (PMID 20230882)
- Decitabine inhibits the reaction [Silicon Dioxide results in decreased expression of PARP1 mRNA] (PMID 20123007)
- pifithrin inhibits the reaction [[Decitabine co-treated with Busulfan] results in increased cleavage of PARP1 protein] (PMID 19732952)
- [Decitabine co-treated with Tretinoin] results in increased expression of PAX8 mRNA (PMID 19524134)
- Decitabine inhibits the reaction [Smoke results in decreased expression of PBX1 mRNA] (PMID 21095227)
- [Decitabine co-treated with trichostatin A] results in increased expression of PCDH19 mRNA (PMID 17891453)
- Decitabine inhibits the reaction [Smoke results in decreased expression of PCSK6 mRNA] (PMID 21095227)
- [Decitabine co-treated with Vorinostat] affects the expression of PDE4B mRNA (PMID 17330099)
- Decitabine results in decreased activity of [PDGFB protein binds to PDGFB protein] (PMID 23423710)
- Cytarabine inhibits the reaction [Decitabine results in increased expression of PDLIM4 mRNA] (PMID 17634552)
- [Decitabine co-treated with trichostatin A] results in increased expression of PELI1 mRNA (PMID 20678512)
- PEX19 protein results in increased susceptibility to Decitabine (PMID 17389721)
- [Decitabine co-treated with trichostatin A] affects the expression of PGR mRNA (PMID 18264725)
- [Decitabine co-treated with trichostatin A] results in increased expression of PGR mRNA (PMID 17533736)
- Decitabine inhibits the reaction [Promegestone results in increased activity of PGR protein] (PMID 30818834)
- [trichostatin A co-treated with Decitabine] results in increased expression of PGR mRNA alternative form (PMID 16024066)
- [trichostatin A co-treated with Decitabine] results in increased expression of PGR protein alternative form (PMID 16024066)
- Decitabine inhibits the reaction [Smoke results in decreased expression of PHF11 mRNA] (PMID 21095227)
- Decitabine inhibits the reaction [Smoke results in decreased expression of PIK3C2A mRNA] (PMID 21095227)
- [Decitabine co-treated with trichostatin A] results in increased expression of PIM1 mRNA (PMID 20678512)
- [Decitabine affects the methylation of PLAU promoter] which affects the expression of PLAU mRNA (PMID 18320071, 18320071)
- Decitabine inhibits the reaction [sodium arsenite results in increased expression of PLAU mRNA] (PMID 21167264)
- Decitabine inhibits the reaction [sodium arsenite results in increased expression of PLAU protein] (PMID 21167264)
- [Decitabine affects the methylation of PMAIP1 gene] affects the reaction [TP53 protein results in increased expression of PMAIP1 mRNA] (PMID 18608210, 18608210)
- Decitabine inhibits the reaction [Smoke results in decreased expression of PNMA2 mRNA] (PMID 21095227)
- Decitabine inhibits the reaction [Aflatoxin B1 results in decreased expression of POLL mRNA] (PMID 28458013)
- trichostatin A promotes the reaction [Decitabine affects the expression of POU5F1 mRNA] (PMID 18440631)
- [trichostatin A co-treated with Decitabine] results in decreased expression of PPIA protein (PMID 19294695)
- [[Decitabine co-treated with trichostatin A] affects the methylation of PPP1R14C promoter] which affects the expression of PPP1R14C mRNA (PMID 18803327, 18803327)
- [[Decitabine co-treated with trichostatin A] affects the methylation of PPP1R3C promoter] which affects the expression of PPP1R3C mRNA (PMID 18803327, 18803327)
- Decitabine inhibits the reaction [nickel monoxide results in increased expression of PRKCB mRNA alternative form] (PMID 36066426)
- Decitabine inhibits the reaction [nickel monoxide results in increased expression of PRKCB protein alternative form] (PMID 36066426)
- [Decitabine affects the methylation of PROM1 promoter] which affects the expression of PROM1 mRNA (PMID 18679414, 18679414)
